Chlormethiazole
organism not stated, Comparative Toxicogenomics Database, MeSH D002719

Chlormethiazole results in decreased activity of protein:
- CYP2E1 (PMID 16054987)
